RHEA:51992: (methylsulfanyl)alkanaldoxime N-monooxygenase

Enzyme classification: EC 1.14.14.43, (methylsulfanyl)alkanaldoxime N-monooxygenase
Equation: an (E)-omega-(methylsulfanyl)-alkanal oxime + glutathione + reduced [NADPH--hemoprotein reductase] + O2 = an S-[(1E)-1-(hydroxyimino)-omega-(methylsulfanyl)alkyl]-L-glutathione + oxidized [NADPH--hemoprotein reductase] + 2 H2O + H(+)
Left side:
- an (E)-omega-(methylsulfanyl)-alkanal oxime: POLYMER:13114; formula C4H9NOS(CH2)n, charge (0)(0)n; polymer of CHEBI:134680
- glutathione [glutathionate(1−)]: CHEBI:57925; formula C10H16N3O6S, charge -1; SMILES [NH3+][C@@H](CCC(=O)N[C@@H](CS)C(=O)NCC(=O)[O-])C(=O)[O-]
- reduced [NADPH--hemoprotein reductase]: GENERIC:11964; reactive part FMNH2 (CHEBI:57618)
- O2 [dioxygen]: CHEBI:15379; formula O2, charge 0; SMILES O=O
Right side:
- an S-[(1E)-1-(hydroxyimino)-omega-(methylsulfanyl)alkyl]-L-glutathione: POLYMER:13138; formula C14H23N4O7S2(CH2)n, charge (-1)(0)n; polymer of CHEBI:136061
- oxidized [NADPH--hemoprotein reductase]: GENERIC:11965; reactive part FMN (CHEBI:58210)
- H(+) [hydron]: CHEBI:15378; formula H, charge 1; SMILES [H+]
- 2 x H2O [water]: CHEBI:15377; formula H2O, charge 0; SMILES O
Status: approved, chemically balanced.
Cross-references: MetaCyc RXN-18171; KEGG R11650
Comment: Multi-step reaction: RHEA:51996 and RHEA:52000

Enzymes curated in Swiss-Prot (1 proteins, 1 organisms):
- Arabidopsis thaliana (Mouse-ear cress): CYP83A1, Cytochrome P450 83A1 (P48421; experimental; PMID:12970475)

Literature: PMID:12970475, PMID:11158532, PMID:26361733
